Immune signalling pathways and the specific transcriptional responses of Aedes aegypti mosquitoes to bacterial and fungal challenge
Innate immunity in Aedes mosquitoes: from pathogen resistance to shaping the microbiota. Bretta Hixson, et al. Philos Trans R Soc Lond B Biol Sci. 2024 May 6;379(1901). PMC10945403, F4

Immune signalling pathways and the specific transcriptional responses of Aedes aegypti mosquitoes to bacterial and fungal challenge. (a) Simplified representation of the Imd signalling pathway in Drosophila melanogaster (left) and Ae. aegypti (right). (b) Simplified representation of the Toll signalling pathway in D. melanogaster (left) and Ae. aegypti (right). Receptors and transducers are depicted in purple; inhibitors and inhibitory domains in red; terminal transcription factors in yellow. Aedes aegypti possesses many genes encoding spaetzles and Toll receptors (in grey); the exact genes that mediate the initiation of Toll signalling in the context of infection remain uncertain. The precise molecular signals that activate Imd and Toll signalling remain undetermined in mosquitoes. While many genes have been shown to be transcriptionally regulated by Rel2 and Rel1 in mosquitoes, there is still uncertainty over which genes are specifically regulated by one pathway versus the other. (c) Live and heat-killed bacteria (including Gram-negative and Gram-positive species) promote disproportionate (as compared to fungi) upregulation of defensins, cecropins and holotricin (GRRP) in Ae. aegypti by an undetermined signalling pathway. (d) Fungal pathogens promote disproportionate (as compared to bacteria) upregulation of glycine-rich putative antimicrobial peptides by an undetermined signalling pathway

Text mining of the figure suggests these Homo sapiens genes: SPG7, ERVK-8, ERVK-10, ERVK-9, ERVK-21, ERVK-18, ERVK-25, ERVK-24, ERVK-19, MPI, SLPI, TUBE1, IRAK1, TLR4, REL, SLC25A20
